The Nuclear Pore Complex Biogenesis (NPC-B) Family (TC 9.A.34)
============================================================

Transporter Classification Database family. Class 9: Incompletely Characterized Transport Systems; subclass 9.A: Recognized transporters of unknown biochemical mechanism.

Three proteins have been implicated in nuclear export in yeast. These proteins are the Brl1 protein, a nuclear export system protein (Saitoh et al. 2005), the Brr6 protein of a similar function (de Bruyn Kops and Guthrie 2001), and Apq12 which forms a complex with Brl1 and Brr6 (Lone et al. 2015). They collectively seem to function in lipid homeostasis and maintenance of the nuclear envelop. Brr6 is reported to be required for mRNA nuclear export. It may also be involved in nuclear pore complex (NPC) distribution and nuclear envelope morphology (de Bruyn Kops and Guthrie 2001). The transmembrane protein Brl1 is an NPC assembly factor required for nuclear envelope fusion in budding yeast. Brl1 preferentially associates with NPC assembly intermediates, and its depletion halts NPC biogenesis, leading to NE herniations that contain inner and outer ring nucleoporins but lack the cytoplasmic export platform (Kralt et al. 2022).

A protein known to localize to and be important in the assembly of both the yeast NPC and the spindle pole body, which functions as the microtubule organizing center, is the 6 TMS protein, Ndc1p (NPC1 in humans (see TC# 1.I.1). The N- and C-termini of Ndc1p are exposed to the cytoplasm (Lau et al. 2006). The paralogous Brr6 and Brl1 are conserved integral membrane proteins of the nuclear envelope (NE). Depletion of Brr6 and Brl1 caused defects in NPC biogenesis, whereas the already assembled NPCs remained unaffected. This NPC biogenesis defect was not accompanied by a change in lipid composition, but Brl1 interacted with Ndc1 and Nup188 as well as transmembrane and outer and inner ring NPC components, indicating a direct role in NPC biogenesis.Both Brr6 and Brl1 associate with a subpopulation of NPCs and emerging NPC assembly sites. BRL1 overexpression affected NE morphology and suppressed the nuclear pore biogenesis defects of Δnup116 and Δgle2 cells. Possibly Brr6 and Brl1 transiently associate with NPC assembly sites where they promote NPC biogenesis (Zhang et al. 2018).

BRR6 and BRL1 are two paralogs that encode transmembrane proteins of the nuclear envelope (NE) involved in membrane fluidity and nuclear pore complex biogenesis in organisms that undergo closed mitosis. Gardner et al. 2021 showed that mutation of a conserved cysteine in the intralumenal domain of Saccharomyces cerevisiae Brr6p results in a novel temperature sensitive allele, brr6-Y100H, that arrests growth due to defects in spindle formation. Analysis of brr6-Y100H cells by electron tomography and Brr6p localization by super-resolution imaging supports the idea that Brr6p is involved in insertion of the newly duplicated spindle pole body into the NE (Gardner et al. 2021).